Cornified envelope formation
KEGG network variation map nt06545, Homo sapiens
Category: Pathway view; Cellular processes

[Members]
- Localization of envoplakin and periplakin to the plasma membrane (PM) (N01922): (EVPL+PPL) -- KAZN == Desmosome -> (EVPL+PPL)PM
- Closslinking of envoplakin, periplakin and involucrin (N01923): IVL -- TGM1,TGM5 -> (IVL+EVPL+PPL)
- Loricrin oligomerization with small proline-rich proteins and further stabilization (N01924): LOR+SPRR,TCHH -- TGM3 -> (LOR+SPRR,TCHH) -- TGM1 -> (IVL+LOR+SPRR,TCHH)
- Ultra-long-chain omega-hydroxy fatty acyl-CoA synthesis (N01925): Palmitoyl-CoA -- ELOVL1,ELOVL4 -> ULCFA -- CYP4F22 -> omega-OH-ULCFA -- FATP4 -> omega-OH-ULCFA-CoA
- Sphinganine synthesis (N01926): Palmitoyl-CoA -- SPT -> 3-Dehydrosphinganine -- KDSR -> Sphinganine
- Acylglucosylceramide synthesis (N01927): omega-OH-ULCFA-CoA+Sphinganine -- CERS3 -> omega-OH-Cer -- ABHD5+PNPLA1 -> Acyl-Cer -- UGCG -> Acyl-GlcCer
- Transport of lipids into lamellar body (LB) (N01928): Acyl-GlcCer(Golgi) -- ABCA12 -> Acyl-GlcCer(LB)
- Peroxidation and deglycosylation of acylglucosylceramide (N01929): Acyl-GlcCer -- ALOX12B+ALOXE3+SDR9C7,EPHX2,EPHX3+GBA1,GBA2 -> omega-OH-Cer -- TGM1 -> IVL
- Processing of profilaggrin to filaggrin and binding to keratin filaments (N01930): Profilaggrin -- PP2A+FURIN,PCSK6+ASPRV1+PRSS8,ST14 -> FLG == (KRT1,KRT2+KRT10)
- Processing of filaggrin to amino acids (N01931): FLG -- PADI1,PADI3+CASP14,CAPN1+BLMH -> AA
- Histidine conversion to urocanic acid (N01932): His -- HAL -> UCA

[Diseases]
- Autosomal recessive congenital ichthyosis (H00734)
- Ichthyosis vulgaris (H00735)
- Peeling skin syndrome (H00737)
- Uncombable hair syndrome (H01796)

[Cross-references]
- PATH: hsa04382
